RHEA:50200: (5Z,8Z,11Z,14Z,17Z)-eicosapentaenoate + AH2 + O2 = (18S)-hydroxy-(5Z,8Z,11Z,14Z,16E)-eicosapentaenoate + A + H2O

Left side:
- (5Z,8Z,11Z,14Z,17Z)-eicosapentaenoate [all-cis-5,8,11,14,17-icosapentaenoate]: CHEBI:58562; formula C20H29O2, charge -1; SMILES CC/C=C\C/C=C\C/C=C\C/C=C\C/C=C\CCCC(=O)[O-]
- AH2 [hydrogen donor]: CHEBI:17499; formula H2R, charge 0; SMILES [H]*[H]
- O2 [dioxygen]: CHEBI:15379; formula O2, charge 0; SMILES O=O
Right side:
- (18S)-hydroxy-(5Z,8Z,11Z,14Z,16E)-eicosapentaenoate [18(S)-HEPE(1−)]: CHEBI:132083; formula C20H29O3, charge -1; SMILES CC[C@H](O)/C=C/C=C\C/C=C\C/C=C\C/C=C\CCCC(=O)[O-]
- A [hydrogen acceptor]: CHEBI:13193; formula R, charge 0; SMILES *
- H2O [water]: CHEBI:15377; formula H2O, charge 0; SMILES O
Reaction SMILES (left to right): CC/C=C\C/C=C\C/C=C\C/C=C\C/C=C\CCCC(=O)[O-].[H]*[H].O=O>>CC[C@H](O)/C=C/C=C\C/C=C\C/C=C\C/C=C\CCCC(=O)[O-].*.[H]O[H]
Status: approved, chemically balanced.

Enzymes curated in Swiss-Prot (9 proteins, 9 organisms):
- Homo sapiens (Human): PTGS2, Prostaglandin G/H synthase 2 (P35354; physiological direction left-to-right; experimental; PMID:21206090)
- Bos taurus (Bovine): PTGS2, Prostaglandin G/H synthase 2 (O62698; physiological direction left-to-right; by similarity)
- Cavia porcellus (Guinea pig): PTGS2, Prostaglandin G/H synthase 2 (P70682; physiological direction left-to-right; by similarity)
- Equus caballus (Horse): PTGS2, Prostaglandin G/H synthase 2 (O19183; physiological direction left-to-right; by similarity)
- Mus musculus (Mouse): Ptgs2, Prostaglandin G/H synthase 2 (Q05769; physiological direction left-to-right; by similarity)
- Neogale vison (American mink) (Mustela vison): PTGS2, Prostaglandin G/H synthase 2 (O62725; physiological direction left-to-right; by similarity)
- Oryctolagus cuniculus (Rabbit): PTGS2, Prostaglandin G/H synthase 2 (O02768; physiological direction left-to-right; by similarity)
- Ovis aries (Sheep): PTGS2, Prostaglandin G/H synthase 2 (P79208; physiological direction left-to-right; by similarity)
- Rattus norvegicus (Rat): Ptgs2, Prostaglandin G/H synthase 2 (P35355; physiological direction left-to-right; by similarity)

Literature: PMID:21206090
